Text mining of the figure suggests these Homo sapiens genes: PTEN, TRIO, RHO, MTOR

Caption: Multiple signaling pathways are important in uveal melanoma, but Protein Kinase C and MEK have been identified as points of therapeutic intervention in GNAQ/11 mutant disease. The Phosphoinositide 3-kinase/AKT pathway and Rho/Rac/Yap pathway have also been identified as a potential targets for therapeutic development as well.
Paper: Biology of Advanced Uveal Melanoma and Next Steps for Clinical Therapeutics. Jason J. Luke, et al. Pigment Cell Melanoma Res. ;28(2):135-147. PMC4326637, F1
Pathway figure: Biology of Advanced Uveal Melanoma and Next Steps for Clinical Therapeutics
